mitochondrial uncoupler BAM15
Homo sapiens, Comparative Toxicogenomics Database, MeSH C000707874

Interactions in context:
- mitochondrial uncoupler BAM15 inhibits the reaction [[Adenosine Triphosphate co-treated with lipopolysaccharide, E coli O55-B5] results in increased cleavage of CASP1 protein] (PMID 33524445)
- mitochondrial uncoupler BAM15 inhibits the reaction [[Adenosine Triphosphate co-treated with lipopolysaccharide, E coli O55-B5] results in increased expression of IL1B mRNA] (PMID 33524445)
- mitochondrial uncoupler BAM15 inhibits the reaction [[Adenosine Triphosphate co-treated with lipopolysaccharide, E coli O55-B5] results in increased expression of NLRP3 protein] (PMID 33524445)

Effects on cell and tissue processes:
- mitochondrial uncoupler BAM15 affects 2-oxoglutarate metabolic process, in Neurons, Cell Line, Transformed (PMID 36318118)
- [mitochondrial uncoupler BAM15 affects 2-oxoglutarate metabolic process] which results in increased abundance of Ketoglutaric Acids, in Neurons, Cell Line, Transformed (PMID 36318118)
- mitochondrial uncoupler BAM15 results in decreased cell population proliferation, in Neurons, Cell Line, Transformed (PMID 36318118)
- mitochondrial uncoupler BAM15 affects NAD metabolic process, in Neurons, Cell Line, Transformed (PMID 36318118)
- [mitochondrial uncoupler BAM15 affects NAD metabolic process] which results in increased abundance of NAD, in Neurons, Cell Line, Transformed (PMID 36318118)
- mitochondrial uncoupler BAM15 results in increased neuron differentiation, in Neurons, Cell Line, Transformed (PMID 36318118)
- [mitochondrial uncoupler BAM15 results in increased neuron differentiation] which results in increased neuron projection, in Neurons, Cell Line, Transformed (PMID 36318118)
- mitochondrial uncoupler BAM15 results in increased neuron projection, in Neurons, Cell Line, Transformed (PMID 36318118)
